A KEGG ortholog group

## Pathways
* O-Antigen repeat unit biosynthesis (map00542)

## Functional classification
* KEGG Orthology (KO) > Brite Hierarchies > Protein families: metabolism > Lipopolysaccharide biosynthesis proteins
* Lipopolysaccharide biosynthesis proteins > O-antigen repeat unit

Name of this ortholog: O7-antigen biosynthesis N-acetylviosaminyltransferase
KEGG ortholog K23197
Symbol: wbbA

## References
* Marolda CL et al. Genetic organization of the O7-specific lipopolysaccharide biosynthesis cluster of Escherichia coli VW187 (O7:K1). Microbiology 145 ( Pt 9):2485-95 (1999) doi:10.1099/00221287-145-9-2485
